Curated chemical-gene interactions, Comparative Toxicogenomics Database
Organism: Mammalia

The compound results in increased activity of protein:
- PPARA (PMID 18812576)

Interactions in context:
- Budesonide inhibits the reaction [Glucose promotes the reaction [the compound results in increased activity of [PPARA protein binds to RXRA protein]]] (PMID 18812576)
- the compound results in increased activity of [PPARA protein binds to RXRA protein] (PMID 18812576)
- gedunin inhibits the reaction [the compound results in increased activity of PPARA protein] (PMID 18812576)
- gedunin inhibits the reaction [the compound results in increased activity of [PPARA protein binds to RXRA protein]] (PMID 18812576)
- gedunin inhibits the reaction [Glucose promotes the reaction [the compound results in increased activity of PPARA protein]] (PMID 18812576)
- gedunin inhibits the reaction [Glucose promotes the reaction [the compound results in increased activity of [PPARA protein binds to RXRA protein]]] (PMID 18812576)
- Glucose promotes the reaction [the compound results in increased activity of PPARA protein] (PMID 18812576)
- Glucose promotes the reaction [the compound results in increased activity of [PPARA protein binds to RXRA protein]] (PMID 18812576)
- Pyrazinamide inhibits the reaction [Glucose promotes the reaction [the compound results in increased activity of [PPARA protein binds to RXRA protein]]] (PMID 18812576)
- Saccharin promotes the reaction [the compound results in increased activity of PPARA protein] (PMID 18812576)
- Tolmetin inhibits the reaction [Glucose promotes the reaction [the compound results in increased activity of [PPARA protein binds to RXRA protein]]] (PMID 18812576)

Compound: Clofibrate (MeSH D002994)
